Berzins2022 - Crypthecodinium cohnii medium scale model (BioModels MODEL2112300001): Histidine metabolism
Organism: Crypthecodinium cohnii
4 reactions.

1. N-Formyl-L-aspartate amidohydrolase (R00526), EC 3.5.1.8, 3.5.1.15
   H2O + N-Formyl-L-aspartate <-> L-Aspartate + Formate  (cytoplasm)
   Note: Included by getKEGGModelForOrganism (using HMMs)

2. Histidine decarboxylase (HDC), EC 4.1.1.22
   L-Histidine <-> CO2 + Histamine  (cytoplasm)
   Note: Included by getKEGGModelForOrganism (using HMMs)

3. HISTASE, EC 1.4.3.22
   H2O + Oxygen + Histamine <-> Ammonia + Hydrogen peroxide + Imidazole-4-acetaldehyde  (cytoplasm)
   Note: Included by getKEGGModelForOrganism (using HMMs)

4. Imidazole acetaldeyde dehydrogenase (IMACTD), EC 1.2.1.3
   H2O + NAD+ + Imidazole-4-acetaldehyde <-> NADH + H+ + Imidazole-4-acetate  (cytoplasm)
   Note: Included by getKEGGModelForOrganism (using HMMs)